L-lysine biosynthesis via DAP pathway in Rhodococcus jostii (strain RHA1)

Class: Amino-acid biosynthesis

Sub-pathway: DL-2,6-diaminopimelate from LL-2,6-diaminopimelate
Step 1 of 1: Diaminopimelate epimerase, gene dapF (RHA1_ro06777), UniProt Q0S1N7, EC 5.1.1.7
  (2S,6S)-2,6-diaminopimelate = meso-2,6-diaminopimelate [RHEA:15393]
  Location: Cytoplasm
  Evidence for the pathway: by sequence model
